MNXR206366: reaction in the MetaNetX namespace

Reaction: phosphatidylinositol 4,5-bisphosphate (MNXM1560694) + H2O (WATER) = 1-phosphatidyl-1D-myo-inositol 5-phosphate(3-) (MNXM1564053) + phosphate (MNXM9)
Not balanced or not checked.

The same reaction in each source database:
- VMH PI45P4P: Water + phosphatidylinositol 4,5-bisphosphate => hydrogenphosphate + 1-phosphatidyl-1D-myo-inositol 5-phosphate(3-)
- VMH RE1447N: Water + phosphatidylinositol 4,5-bisphosphate => hydrogenphosphate + 1-phosphatidyl-1D-myo-inositol 5-phosphate(3-)
